# hsa-miR-155-5p

Organism: Mus musculus
Source: miRTarBase
Content: experimentally tested microRNA to target interactions; genes are those of the organism named

Repressed targets with strong evidence (12):
- Bmal1 (basic helix-loop-helix ARNT like 1): qRT-PCR, Luciferase reporter assay, Proteomics; PMID 18299402, 20584899
- Inpp5d (inositol polyphosphate-5-phosphatase D): qRT-PCR, Luciferase reporter assay, Western blot (site GUCCUGAGAUGUUUUUAAAAAGCAUUAAA, GUCCUGAGAUGUUUUUAAAAAcguaauAA); PMID 19359473
- Cebpb (CCAAT/enhancer binding protein beta): qRT-PCR, Luciferase reporter assay, Western blot, Other; PMID 18299402
- Rela (Rela proto-oncogene, NFKB subunit): Luciferase reporter assay, Western blotting, qRT-PCR, ELISA; PMID 32042774
- Cux1 (cut-like homeobox 1): qRT-PCR, Luciferase reporter assay, Western blot; PMID 18299402
- Jarid2 (jumonji and AT-rich interaction domain containing 2): qRT-PCR, Luciferase reporter assay; PMID 18299402, 26497687, 22012620
- Ikbke (inhibitor of kappaB kinase epsilon): Luciferase reporter assay, qRT-PCR, Western blotting (site AUUGGCCAACAAACUAGCAUUAC); PMID 32309217
- Sla (src-like adaptor): qRT-PCR, Luciferase reporter assay; PMID 18299402
- Csf1r (colony stimulating factor 1 receptor): qRT-PCR, Luciferase reporter assay, Other, Proteomics; PMID 18299402, 18668040, 20452491
- Picalm (phosphatidylinositol binding clathrin assembly protein): qRT-PCR, Luciferase reporter assay, Western blot, Other; PMID 18299402
- Spi1 (Spi-1 proto-oncogene): qRT-PCR, Luciferase reporter assay, Western blot; PMID 18299402
- Hif1a (hypoxia inducible factor 1, alpha subunit): qRT-PCR, Luciferase reporter assay, Other; PMID 18299402

Weak evidence from HITS-CLIP聽, PMID 24038734 (1):
- Chrdl1 (chordin-like 1)
